Ccr6: innate immunity interactions
Curated in InnateDB. Organism: Mus musculus.

- Stat3 physically associates with Ccr6 gene (physical association; Ccr6 DNA). chromatin immunoprecipitation array, T-helper 17 cell, spleen, PMID 20493732